MNXR149028: quinoline-3,4-diol 2,4-dioxygenase (carbon monoxide-forming)

Reaction: H(+) (MNXM1) + N-formylanthranilate (MNXM2265) + CO (MNXM726637) = 3-hydroxy-1H-quinolin-4-one (MNXM2153) + O2 (MNXM735438)
Mass and charge balanced.
Compounds:
- H(+) (MNXM1; mnx:PROTON), H, charge 1, SMILES [H+]
- N-formylanthranilate (MNXM2265; chebi:18410), C8H6NO3, charge -1, SMILES O=CNC1=CC=CC=C1C(=O)[O-]
- CO (MNXM726637; chebi:17245), CO, charge 0, SMILES [C-]#[O+]
- 3-hydroxy-1H-quinolin-4-one (MNXM2153; chebi:16569), C9H7NO2, charge 0, SMILES O=C1C(O)=CNC2=C1C=CC=C2
- O2 (MNXM735438; chebi:15379), O2, charge 0, SMILES O=O
EC numbers: 1.13.11.47 (3-hydroxy-4-oxoquinoline 2,4-dioxygenase)

The same reaction in each source database:
- KEGG R04915 (quinoline-3,4-diol 2,4-dioxygenase (carbon monoxide-forming)): Quinoline-3,4-diol + Oxygen <=> Formylanthranilate + CO
- KEGG R05719 (3-hydroxy-1H-quinolin-4-one 2,4-dioxygenase (CO-forming)): 3-Hydroxy-1H-quinolin-4-one + Oxygen <=> Formylanthranilate + CO
- MetaCyc 1.13.11.47-RXN: dioxygen + 3-hydroxy-1H-quinolin-4-one => carbon monoxide + N-formylanthranilate
- Rhea 17949: 3-hydroxy-1H-quinolin-4-one + O2 = N-formylanthranilate + CO + H(+)
- SABIO-RK 5313: O2 + 3-Hydroxy-1H-quinolin-4-one = Carbon monoxide + Formylanthranilate
